glycine biosynthesis IV

Source: MetaCyc pathway diagram

Identifier: GLYSYN-THR-PWY

Processes:
1. thr => gly + acetaldehyde
   catalysed by: low-specificity L-threonine aldolase; LtaE
